Gdpd1 (MGI:MGI:1913819)
GO-CAM causal activity model. Organism: Mus musculus.

Annotated activities:
- Gdpd1 acts causally upstream of or within N-acylethanolamine metabolic process [PMID 25596343]
- Gdpd1 acts causally upstream of or within phospholipid metabolic process [PMID 25596343]
- Gdpd1 has phosphatidylcholine lysophospholipase A1 activity [PMID 25596343]
- Gdpd1 has phosphoric diester hydrolase activity [PMID 25596343]
Other statements:
- Gdpd1 (located in membrane) [PMID 25596343]